A drug

## Properties
Formula: C27H34N2O7
Exact mass: 498.2366
Mol weight: 498.57

## Efficacy
Antihypertensive, Angiotensin-converting enzyme inhibitor

## Targets
ACE (CD143)

## Pathways of the targets
Renin-angiotensin system (hsa04614)

## Class
Cardiovascular agent
DG01925  Renin-angiotensin system inhibitor
DG01501  Angiotensin-converting enzyme inhibitor
DG03231  Antihypertensive
DG01501  Angiotensin-converting enzyme inhibitor

The drug described above: Moexipril (INN)
KEGG drug D08225

## Classification
Anatomical Therapeutic Chemical (ATC) classification > C CARDIOVASCULAR SYSTEM > C09 AGENTS ACTING ON THE RENIN-ANGIOTENSIN SYSTEM > C09A ACE INHIBITORS, PLAIN > C09AA ACE inhibitors, plain > C09AA13 Moexipril
Drug groups > Cardiovascular agent > DG01925  Renin-angiotensin system inhibitor > DG01501  Angiotensin-converting enzyme inhibitor > DG00344  Moexipril
Drug groups > Cardiovascular agent > DG03231  Antihypertensive > DG01501  Angiotensin-converting enzyme inhibitor > DG00344  Moexipril
Target-based classification of drugs > Peptidases and inhibitors > Metallo peptidases > Family M2 > ACE (CD143)

## Comment
Same as: C07704
ATC code: C09AA13
Chemical structure group: DG00344
Product (DG00344): D00623<US>

## Cross-references
CAS: 103775-10-6
PubChem: 96024913
ChEBI: 6960
LigandBox: D08225
NIKKAJI: J557.758F
